MNXR205782: reaction in the MetaNetX namespace

Reaction: 3-hydroxyoctadecenoylcoa (MNXM1560272) [side 1] = 3-hydroxyoctadecenoylcoa (MNXM1560272) [side 2]
Mass and charge balanced. Transport between compartments.
Compounds:
- 3-hydroxyoctadecenoylcoa (MNXM1560272; vmhM:3octdece1coa), C39H64N7O18P3S, charge -4, SMILES CCCCCCCC/C=C/CCCCCC(O)CC(=O)SCCN=C([O-])CCN=C([O-])[C@@H](O)C(C)(C)COP(=O)(O)OP(=O)(O)OC[C@@H]1O[C@H](N2C=NC3=C(N)N=CN=C32)[C@@H](O)[C@H]1OP(=O)([O-])[O-]

The same reaction in each source database:
- VMH HOCTDACBP: 3-hydroxyoctadecenoylcoa [mitochondrion] => 3-hydroxyoctadecenoylcoa [cytosol]
